Galactose metabolism in Acinetobacter baumannii AB5075
Subsystem of Curated model of A. baumannii AB5075 (BioModels MODEL2406250009), a genome-scale metabolic model of Acinetobacter baumannii AB5075. It holds 5 reactions and 6 genes.
The model assigns no subsystems; reactions are grouped by the KEGG pathway of their KEGG reaction, so a group may be only a fragment of its pathway.

- D-Glucose 1-phosphate + H+ + UTP → Diphosphate + UDPglucose in the cytosol. UTP-glucose-1-phosphate uridylyltransferase (irreversible) (EC 2.7.7.9, 2.7.7.64), encoded by ABUW_3819.
- UDPglucose ⇌ UDPgalactose in the cytosol. UDPglucose 4-epimerase (EC 5.1.3.2), encoded by ABUW_3816 or ABUW_3024 or ABUW_1937 or ABUW_3767 or ABUW_3820.
- Galactitol 1-phosphate + NAD+ ⇌ H+ + NADH + D-Tagatose 6-phosphate in the cytosol. Galactitol-1-phosphate dehydrogenase (EC 1.1.1.251), no gene assigned.
- ATP + D-Tagatose 6-phosphate → ADP + H+ + D-Tagatose 1,6-biphosphate in the cytosol. Phosphofructokinase (EC 2.7.1.56, 2.7.1.11, 2.7.1.144), no gene assigned.
- D-Tagatose 1,6-biphosphate ⇌ Dihydroxyacetone phosphate + Glyceraldehyde 3-phosphate in the cytosol. Tagatose-bisphosphate aldolase (EC 4.1.2.40), no gene assigned.

Genes: ABUW_3819, ABUW_3816, ABUW_3024, ABUW_1937, ABUW_3767, ABUW_3820